MNXR96303: Biomass SC5 notrace

Reaction: 59.276 ADP + 59.305 phosphate = BIOMASS + 0.046 GMP + 0.0447 CMP + 0.0599 UMP + 0.4588 L-alanine + 0.2964 L-leucine + 0.0663 L-histidine + 0.1017 L-asparagine + 0.1647 L-proline + 6e-05 Phosphatidylcholine (yeast specific) + 0.0234 alpha,alpha-trehalose + 0.2862 L-lysine + 0.2975 L-aspartate + 0.1914 L-threonine + 0.2646 L-valine + 5.3e-05 Phosphatidyl 1D myo inositol (yeast specific) + 6e-06 Phosphatidate (yeast specific) + 0.0036 dTMP + 0.0024 dCMP + 0.00099 riboflavin + 0.2904 glycine + 0.1054 L-glutamine + 59.276 ATP + 0.0036 dAMP + 0.02 sulfate + 0.046 AMP + 0.1927 L-isoleucine + 0.8079 Mannan + 0.0024 dGMP + 0.1854 L-serine + 0.0066 L-cysteine + 0.5185 Glycogen + 0.0015 zymosterol + 0.0507 L-methionine + 0.1607 L-arginine + 0.3018 L-glutamate + 0.0007 ergosterol + 0.0284 L-tryptophan + 0.1339 L-phenylalanine + 0.102 L-tyrosine + 4.5e-05 Phosphatidylethanolamine (yeast specific) + 1.7e-05 Phosphatidylserine (yeast specific) + 1.1348 1 3 beta D Glucan + 6.6e-05 Triglyceride (yeast specific) + 59.276 H2O
Not balanced or not checked.
Compounds:
- ADP (MNXM40333; chebi:456216), C10H12N5O10P2, charge -3, SMILES NC1=NC=NC2=C1N=CN2[C@@H]1O[C@H](COP(=O)([O-])OP(=O)([O-])[O-])[C@@H](O)[C@H]1O
- phosphate (MNXM9; chebi:43474), HO4P, charge -2, SMILES [H]OP(=O)([O-])[O-]
- BIOMASS (BIOMASS; mnx:BIOMASS)
- GMP (MNXM1101285; chebi:58115), C10H12N5O8P, charge -2, SMILES NC1=NC2=C(N=CN2[C@@H]2O[C@H](COP(=O)([O-])[O-])[C@@H](O)[C@H]2O)C(=O)N1
- CMP (MNXM1103302; chebi:60377), C9H12N3O8P, charge -2, SMILES NC1=NC(=O)N([C@@H]2O[C@H](COP(=O)([O-])[O-])[C@@H](O)[C@H]2O)C=C1
- UMP (MNXM1104823; chebi:57865), C9H11N2O9P, charge -2, SMILES O=C1C=CN([C@@H]2O[C@H](COP(=O)([O-])[O-])[C@@H](O)[C@H]2O)C(=O)N1
- L-alanine (MNXM1105732; chebi:57972), C3H7NO2, charge 0, SMILES C[C@H]([NH3+])C(=O)[O-]
- L-leucine (MNXM1106761; chebi:57427), C6H13NO2, charge 0, SMILES CC(C)C[C@H]([NH3+])C(=O)[O-]
- L-histidine (MNXM1107769; chebi:57595), C6H9N3O2, charge 0, SMILES [NH3+][C@@H](CC1=CNC=N1)C(=O)[O-]
- L-asparagine (MNXM1107821; chebi:58048), C4H8N2O3, charge 0, SMILES NC(=O)C[C@H]([NH3+])C(=O)[O-]
- L-proline (MNXM114; chebi:60039), C5H9NO2, charge 0, SMILES O=C([O-])[C@@H]1CCC[NH2+]1
- Phosphatidylcholine (yeast specific) (MNXM12651; biggM:pc_SC)
- alpha,alpha-trehalose (MNXM1364185; chebi:16551), C12H22O11, charge 0, SMILES OC[C@H]1O[C@H](O[C@H]2O[C@H](CO)[C@@H](O)[C@H](O)[C@H]2O)[C@H](O)[C@@H](O)[C@@H]1O
- L-lysine (MNXM1364268; chebi:32551), C6H15N2O2, charge 1, SMILES [NH3+]CCCC[C@H]([NH3+])C(=O)[O-]
- L-aspartate (MNXM1364497; chebi:29991), C4H6NO4, charge -1, SMILES [NH3+][C@@H](CC(=O)[O-])C(=O)[O-]
- L-threonine (MNXM142; chebi:57926), C4H9NO3, charge 0, SMILES C[C@@H](O)[C@H]([NH3+])C(=O)[O-]
- L-valine (MNXM199; chebi:57762), C5H11NO2, charge 0, SMILES CC(C)[C@H]([NH3+])C(=O)[O-]
- Phosphatidyl 1D myo inositol (yeast specific) (MNXM2273; biggM:ptd1ino_SC)
- Phosphatidate (yeast specific) (MNXM2554; biggM:pa_SC)
- dTMP (MNXM257; chebi:63528), C10H13N2O8P, charge -2, SMILES CC1=CN([C@H]2C[C@H](O)[C@@H](COP(=O)([O-])[O-])O2)C(=O)NC1=O
- dCMP (MNXM266; chebi:57566), C9H12N3O7P, charge -2, SMILES NC1=NC(=O)N([C@H]2C[C@H](O)[C@@H](COP(=O)([O-])[O-])O2)C=C1
- riboflavin (MNXM270; chebi:57986), C17H19N4O6, charge -1, SMILES CC1=C(C)C=C2C(=C1)N=C1C(=O)[N-]C(=O)N=C1N2C[C@H](O)[C@H](O)[C@H](O)CO
- glycine (MNXM29; chebi:57305), C2H5NO2, charge 0, SMILES [NH3+]CC(=O)[O-]
- L-glutamine (MNXM37; chebi:58359), C5H10N2O3, charge 0, SMILES NC(=O)CC[C@H]([NH3+])C(=O)[O-]
- ATP (MNXM3; chebi:30616), C10H12N5O13P3, charge -4, SMILES NC1=NC=NC2=C1N=CN2[C@@H]1O[C@H](COP(=O)([O-])OP(=O)([O-])OP(=O)([O-])[O-])[C@@H](O)[C@H]1O
- dAMP (MNXM432; chebi:58245), C10H12N5O6P, charge -2, SMILES NC1=NC=NC2=C1N=CN2[C@H]1C[C@H](O)[C@@H](COP(=O)([O-])[O-])O1
- sulfate (MNXM58; chebi:16189), O4S, charge -2, SMILES O=S(=O)([O-])[O-]
- AMP (MNXM728294; chebi:456215), C10H12N5O7P, charge -2, SMILES NC1=NC=NC2=C1N=CN2[C@@H]1O[C@H](COP(=O)([O-])[O-])[C@@H](O)[C@H]1O
- L-isoleucine (MNXM728337; chebi:58045), C6H13NO2, charge 0, SMILES CC[C@H](C)[C@H]([NH3+])C(=O)[O-]
- Mannan (MNXM732280; biggM:mannan)
- dGMP (MNXM736654; chebi:57673), C10H12N5O7P, charge -2, SMILES NC1=NC2=C(N=CN2[C@H]2C[C@H](O)[C@@H](COP(=O)([O-])[O-])O2)C(=O)N1
- L-serine (MNXM737787; chebi:33384), C3H7NO3, charge 0, SMILES [NH3+][C@@H](CO)C(=O)[O-]
- L-cysteine (MNXM738068; chebi:35235), C3H7NO2S, charge 0, SMILES [NH3+][C@@H](CS)C(=O)[O-]
- Glycogen (MNXM738130; biggM:glycogen), C24H42O21, charge 0, SMILES OCC1OC(OC2C(CO)OC(OC3C(CO)OC(OC4C(CO)OC(O)C(O)C4O)C(O)C3O)C(O)C2O)C(O)C(O)C1O
- zymosterol (MNXM738369; chebi:18252), C27H44O, charge 0, SMILES CC(C)=CCC[C@@H](C)[C@H]1CC[C@H]2C3=C(CC[C@]12C)[C@@]1(C)CC[C@H](O)C[C@@H]1CC3
- L-methionine (MNXM738804; chebi:57844), C5H11NO2S, charge 0, SMILES CSCC[C@H]([NH3+])C(=O)[O-]
- L-arginine (MNXM739527; chebi:32682), C6H15N4O2, charge 1, SMILES NC(=[NH2+])NCCC[C@H]([NH3+])C(=O)[O-]
- L-glutamate (MNXM741173; chebi:29985), C5H8NO4, charge -1, SMILES [NH3+][C@@H](CCC(=O)[O-])C(=O)[O-]
- ergosterol (MNXM741449; chebi:16933), C28H44O, charge 0, SMILES CC(C)[C@@H](C)/C=C/[C@@H](C)[C@H]1CC[C@H]2C3=CC=C4C[C@@H](O)CC[C@]4(C)[C@H]3CC[C@]12C
- L-tryptophan (MNXM741553; chebi:57912), C11H12N2O2, charge 0, SMILES [NH3+][C@@H](CC1=CNC2=C1C=CC=C2)C(=O)[O-]
- L-phenylalanine (MNXM741664; chebi:58095), C9H11NO2, charge 0, SMILES [NH3+][C@@H](CC1=CC=CC=C1)C(=O)[O-]
- L-tyrosine (MNXM76; chebi:58315), C9H11NO3, charge 0, SMILES [NH3+][C@@H](CC1=CC=C(O)C=C1)C(=O)[O-]
- Phosphatidylethanolamine (yeast specific) (MNXM90651; biggM:pe_SC)
- Phosphatidylserine (yeast specific) (MNXM90655; biggM:ps_SC)
- 1 3 beta D Glucan (MNXM91349; biggM:13BDglcn)
- Triglyceride (yeast specific) (MNXM93970; biggM:triglyc_SC)
- H2O (WATER; mnx:WATER), H2O, charge 0, SMILES [H]O[H]

The same reaction in each source database:
- BiGG BIOMASS_SC5_notrace (Biomass SC5 notrace): 59.276 ADP C10H12N5O10P2 + 58.70001 H+ + 59.305 Phosphate = BIOMASS + 0.4588 L-Alanine + 0.046 AMP C10H12N5O7P + 0.1607 L-Arginine + 0.1017 L-Asparagine + 0.2975 L-Aspartate + 59.276 ATP C10H12N5O13P3 + 0.0447 CMP C9H12N3O8P + 0.0066 L-Cysteine + 0.0036 DAMP C10H12N5O6P + 0.0024 DCMP C9H12N3O7P + 0.0024 DGMP C10H12N5O7P + 0.0036 DTMP C10H13N2O8P + 0.1054 L-Glutamine + 0.3018 L-Glutamate + 0.2904 Glycine + 0.5185 Glycogen C6H10O5 + 0.046 GMP C10H12N5O8P + 59.276 H2O H2O + 0.0663 L-Histidine + 0.1927 L-Isoleucine + 0.2964 L-Leucine + 0.2862 L-Lysine + 0.0507 L-Methionine + 0.1339 L-Phenylalanine + 0.1647 L-Proline + 0.00099 Riboflavin C17H20N4O6 + 0.1854 L-Serine + 0.02 Sulfate + 0.1914 L-Threonine + 0.0234 Trehalose + 0.0284 L-Tryptophan + 0.102 L-Tyrosine + 0.0599 UMP C9H11N2O9P + 0.2646 L-Valine + 1.1348 1 3 beta D Glucan C6H10O5 + 0.0007 Ergosterol C28H44O + 0.8079 Mannan C6H10O5 + 6e-06 Phosphatidate  yeast specific C3540H6544O800P100 + 6e-05 Phosphatidylcholine  yeast specific C4040H7844N100O800P100 + 4.5e-05 Phosphatidylethanolamine  yeast specific C3740H7244N100O800P100 + 1.7e-05 Phosphatidylserine  yeast specific C3840H7144N100O1000P100 + 5.3e-05 Phosphatidyl 1D myo inositol  yeast specific C4140H7644O1300P100 + 6.6e-05 Triglyceride  yeast specific C5160H9566O600 + 0.0015 Zymosterol C27H44O
